A lipid-related gene of Danio rerio (LIPID MAPS Proteome Database).

EC Number: 2.7.11.13
Catalytic Activity: ATP + a protein = ADP + a phosphoprotein.
Cofactor: Name=Ca(2+); Xref=ChEBI:CHEBI:29108; Evidence={ECO:0000250}; Note=Binds 3 Ca(2+) ions per subunit. The ions are bound to the C2 domain. {ECO:0000250};
Enzyme Regulation: Activated by diacylglycerol which in turn phosphorylates a range of cellular proteins. {ECO:0000250}.
Function: Calcium-activated and phospholipid-dependent serine/threonine-protein kinase involved in various processes such as regulation of the B-cell receptor (BCR) signalosome, apoptosis and transcription regulation. Plays a key role in B-cell activation and function by regulating BCR-induced NF-kappa-B activation and B-cell survival. Required for recruitment and activation of the IKK kinase to lipid rafts and mediates phosphorylation of card11/carma1, leading to activate the NF- kappa-B signaling. Involved in apoptosis following oxidative damage: in case of oxidative conditions, specifically phosphorylates isoform p66Shc of shc1, leading to mitochondrial accumulation of p66Shc, where p66Shc acts as a reactive oxygen species producer. Acts as a coactivator of androgen receptor (andr)-dependent transcription, by being recruited to ANDR target genes and specifically mediating phosphorylation of 'Thr-6' of histone H3 (H3T6ph), a specific tag for epigenetic transcriptional activation (By similarity). {ECO:0000250}.
Ptm: Phosphorylation on Thr-497 within the activation loop renders it competent to autophosphorylate. Subsequent autophosphorylation of Thr-638 maintains catalytic competence, and autophosphorylation on Ser-657 appears to release the kinase into the cytosol (By similarity). {ECO:0000250}.
Similarity: Belongs to the protein kinase superfamily. AGC Ser/Thr protein kinase family. PKC subfamily. {ECO:0000305}.
Similarity: Contains 1 AGC-kinase C-terminal domain. {ECO:0000305}.
Similarity: Contains 1 C2 domain. {ECO:0000255 PROSITE- ProRule:PRU00041}.
Similarity: Contains 1 protein kinase domain. {ECO:0000255 PROSITE-ProRule:PRU00159}.
Similarity: Contains 2 phorbol-ester/DAG-type zinc fingers. {ECO:0000255 PROSITE-ProRule:PRU00226}.
Subcellular Location: Cytoplasm {ECO:0000250}. Nucleus {ECO:0000250}. Membrane {ECO:0000250}; Peripheral membrane protein {ECO:0000250}.
GO function: androgen receptor binding (ISS); ATP binding (IEA); chromatin binding (ISS); histone binding (ISS); histone kinase activity (H3-T6 specific) (ISS); ligand-dependent nuclear receptor transcription coactivator activity (ISS); protein kinase C activity (IEA); zinc ion binding (IEA)
GO process: apoptotic process (IEA); B cell activation (ISS); B cell receptor signaling pathway (ISS); embryonic hemopoiesis (IMP); histone H3-T6 phosphorylation (ISS); intracellular signal transduction (IEA); positive regulation of I-kappaB kinase/NF-kappaB signaling (ISS); regulation of transcription from RNA polymerase II promoter (ISS); transcription, DNA-templated (IEA)
GO component: cytoplasm (IEA); membrane (IEA); nucleus (ISS)
Domains: AGC-kinase, C-terminal; C2 domain; Diacylglycerol/phorbol-ester binding; Protein kinase C, alpha/beta/gamma types; Protein kinase C-like, phorbol ester/diacylglycerol-binding domain; Protein kinase domain; Protein kinase, ATP binding site; Protein kinase, C-terminal; Protein kinase-like domain; Serine/threonine-protein kinase, active site; Serine/threonine/dual specificity protein kinase, catalytic domain

This is prkcbb, protein kinase C, beta b (Danio rerio).